Ferrocytochrome b5 (cpd11797) in ModelSEED biochemistry

KEGG C00999; BiGG focytb5

Formed in:
- NADH + H+ + 2 Ferricytochrome b5 <=> NAD + 2 Ferrocytochrome b5 (rxn05772, EC 1.6.2.2)
- L-Ascorbate + Ferricytochrome b5 <=> Ascorbate radical + Ferrocytochrome b5 (rxn06324, EC 1.10.2.1)
- NADPH + 2 Ferricytochrome b5 <=> NADP + 2 Ferrocytochrome b5 (rxn12180, EC 1.6.2.4)
- Ferrocytochrome b5 [inside] <=> Ferrocytochrome b5 [outside] (rxn31752)
- Ferricytochrome b5 <=> Ferrocytochrome b5 (rxn34344)
Consumed in:
- O2 + 2 H+ + CMP-N-acetylneuraminate + 2 Ferrocytochrome b5 <=> H2O + CMP-NeuNGc + 2 Ferricytochrome b5 (rxn05930, EC 1.14.18.2)
- O2 + 2 H+ + Neu5Ac + 2 Ferrocytochrome b5 <=> H2O + NeuNGc + 2 Ferricytochrome b5 (rxn06047, EC 1.14.18.2)
- O2 + 2 H+ + strcoa + 2 Ferrocytochrome b5 <=> H2O + Oleoyl-CoA + 2 Ferricytochrome b5 (rxn06134, EC 1.14.19.1)
- O2 + 2 H+ + strcoa + 2 Ferrocytochrome b5 <=> 2 H2O + Oleoyl-CoA + 2 Ferricytochrome b5 (rxn14024, EC 1.14.19.1)
- O2 + 2 H+ + 2 Ferrocytochrome b5 + N-Acetyl-alpha-neuraminate <=> H2O + NeuNGc + 2 Ferricytochrome b5 (rxn15252, EC 1.14.18.2)
- O2 + 2 H+ + 2 Ferrocytochrome b5 + N-Acetyl-beta-neuraminate <=> H2O + NeuNGc + 2 Ferricytochrome b5 (rxn15253, EC 1.14.18.2)